MNXR151052: hydroxysqualene synthase

Reaction: diphosphate (MNXM11) + hydroxysqualene (MNXM730370) = presqualene diphosphate (MNXM738583) + H2O (WATER)
Mass and charge balanced.
EC numbers: 4.2.3.156 (hydroxysqualene synthase)

The same reaction in each source database:
- MetaCyc RXN-17129: presqualene diphosphate + H2O => hydroxysqualene + diphosphate
- ModelSEED rxn45829: H2O + Presqualene diphosphate = PPi + H+ + hydroxysqualene
